One subsystem of iECO111_1330, a genome-scale metabolic model of Escherichia coli O111:H- str. 11128: 14 reactions and 21 genes.

reaction | equation | compartment | EC | gene rule | PMID
Fumarate reductase | 2-Demethylmenaquinol 8 + Fumarate -> 2-Demethylmenaquinone 8 + Succinate | cytosol | 1.3.99.1 | frdD [ECO111_5060] and frdC [ECO111_5059] and frdB [ECO111_5058] and frdA [ECO111_5057] | -
Succinyl-CoA synthetase (ADP-forming) | ATP + CoA + Succinate <-> ADP + Phosphate + Succinyl-CoA | cytosol | 6.2.1.5 | sucC [ECO111_0744] and sucD [ECO111_0745] | -
Fumarase | Fumarate + H2O <-> L-Malate | cytosol | 4.2.1.2 | fumA [ECO111_2081] or fumC [ECO111_2080] | -
Malate dehydrogenase | L-Malate + NAD+ <-> H+ + NADH + Oxaloacetate | cytosol | 1.1.1.37, 1.1.1.299 | mdh [ECO111_4056] | -
Citrate synthase | Acetyl-CoA + H2O + Oxaloacetate -> Citrate + CoA + H+ | cytosol | 2.3.3.16, 2.3.3.1, 2.3.3.3 | gltA [ECO111_0737] | -
Aconitase (half-reaction A, Citrate hydro-lyase) | Citrate <-> Cis-Aconitate + H2O | cytosol | 4.2.1.3 | acnB [ECO111_0119] or acnA [ECO111_1657] | -
Aconitase (half-reaction B, Isocitrate hydro-lyase) | Cis-Aconitate + H2O <-> Isocitrate | cytosol | 4.2.1.3 | acnB [ECO111_0119] or acnA [ECO111_1657] | -
Isocitrate dehydrogenase (NADP) | Isocitrate + NADP+ <-> 2-Oxoglutarate + CO2 + NADPH | cytosol | 1.1.1.42 | icd [ECO111_1484] | -
2-Oxogluterate dehydrogenase | 2-Oxoglutarate + CoA + NAD+ -> CO2 + NADH + Succinyl-CoA | cytosol | 1.2.1.52, 2.3.1.61, 1.8.1.4, 1.2.4.2 | lpd [ECO111_0117] and sucA [ECO111_0742] and sucB [ECO111_0743] | -
Citrate lyase | Citrate -> Acetate + Oxaloacetate | cytosol | 4.1.3.6 | (citF [ECO111_0646] and citE [ECO111_0647] and citD [ECO111_0648]) and citX [ECO111_0645] | -
Malate oxidase | L-Malate + O2 <-> Hydrogen peroxide + Oxaloacetate | cytosol | 1.1.5.4 | - | -
Malate dehydrogenase (ubiquinone 8 as acceptor) | L-Malate + Ubiquinone-8 -> Oxaloacetate + Ubiquinol-8 | cytosol | - | mqo [ECO111_2947] | -
Malate dehydrogenase (menaquinone 8 as acceptor) | L-Malate + Menaquinone 8 -> Menaquinol 8 + Oxaloacetate | cytosol | - | mqo [ECO111_2947] | -
Fumarate reductase | Fumarate + Menaquinol 8 -> Menaquinone 8 + Succinate | cytosol | - | frdD [ECO111_5060] and frdC [ECO111_5059] and frdB [ECO111_5058] and frdA [ECO111_5057] | -

Genes: acnB, acnA, lpd, sucA, sucB, citF, citE, citD, citX, gltA, frdD, frdC, frdB, frdA, fumA, fumC, icd, mdh, mqo, sucC, sucD

Subsystem: Citric Acid Cycle